MNXR189036: Propinol adenylate:CoA ligase (AMP-forming) Propanoate metabolism

Reaction: propanoyl-AMP(1-) + CoA = propanoyl-CoA + H(+) + AMP
Mass and charge balanced.
Compounds:
- propanoyl-AMP(1-) (MNXM1103578; chebi:62371), C13H17N5O8P, charge -1, SMILES CCC(=O)OP(=O)([O-])OC[C@H]1O[C@@H](N2C=NC3=C2N=CN=C3N)[C@H](O)[C@@H]1O
- CoA (MNXM727276; chebi:57287), C21H32N7O16P3S, charge -4, SMILES CC(C)(COP(=O)([O-])OP(=O)([O-])OC[C@H]1O[C@@H](N2C=NC3=C2N=CN=C3N)[C@H](O)[C@@H]1OP(=O)([O-])[O-])[C@@H](O)C(=O)NCCC(=O)NCCS
- propanoyl-CoA (MNXM1364266; chebi:57392), C24H36N7O17P3S, charge -4, SMILES CCC(=O)SCCNC(=O)CCNC(=O)[C@H](O)C(C)(C)COP(=O)([O-])OP(=O)([O-])OC[C@H]1O[C@@H](N2C=NC3=C2N=CN=C3N)[C@H](O)[C@@H]1OP(=O)([O-])[O-]
- H(+) (MNXM1; mnx:PROTON), H, charge 1, SMILES [H+]
- AMP (MNXM728294; chebi:456215), C10H12N5O7P, charge -2, SMILES NC1=NC=NC2=C1N=CN2[C@@H]1O[C@H](COP(=O)([O-])[O-])[C@@H](O)[C@H]1O
EC numbers: 6.2.1.1 (acetate--CoA ligase); 6.2.1.17 (propionate--CoA ligase)

The same reaction in each source database:
- BiGG r0220 (Propinol adenylate:CoA ligase (AMP-forming) Propanoate metabolism): AMP C10H12N5O7P + 2 H+ + Propanoyl-CoA = Coenzyme A + Propinol adenylate
- BiGG r0220_1 (Propinol Adenylate:Coa Ligase (AMP-Forming)): AMP C10H12N5O7P + H+ + Propanoyl-CoA = Coenzyme A + Propinol adenylate
- BiGG r0221 (Propinol adenylate:CoA ligase (AMP-forming) Propanoate metabolism): AMP C10H12N5O7P + 2 H+ + Propanoyl-CoA = Coenzyme A + Propinol adenylate
- BiGG r0221_1 (Propinol Adenylate:Coa Ligase (AMP-Forming)): AMP C10H12N5O7P + H+ + Propanoyl-CoA = Coenzyme A + Propinol adenylate
- KEGG R00926 (propionyladenylate:CoA propionyltransferase): Propionyladenylate + CoA <=> AMP + Propanoyl-CoA
- ModelSEED rxn00675 (Propionyladenylate:CoA propionyltransferase; Propinol adenylate:CoA ligase (AMP-forming); R00926; propionyladenylate:CoA propionyltransferase): CoA + Propionyladenylate = AMP + H+ + Propionyl-CoA
- ModelSEED rxn31998 (Propionyladenylate:CoA propionyltransferase; Propinol adenylate:CoA ligase (AMP-forming); propionyladenylate:CoA propionyltransferase; rxn611_p): AMP + H+ + Propionyl-CoA = CoA + Propionyladenylate
- ModelSEED rxn35424 (propionyladenylate:CoA propionyltransferase; Propinol adenylate:CoA ligase (AMP-forming); Propionyladenylate:CoA propionyltransferase; R_PACPT): CoA + Propionyladenylate = AMP + H+ + Propionyl-CoA
- VMH r0220: Coenzyme A + Propinol adenylate => h + AMP + Propanoyl-CoA
- VMH r0221: Coenzyme A + Propinol adenylate => h + Propanoyl-CoA + AMP
